Pathway figure: FIBROTIC DISEASE AND THE TH1/TH2 PARADIGM
Paper: FIBROTIC DISEASE AND THE TH1/TH2 PARADIGM. Thomas A. Wynn. Nat Rev Immunol. ;4(8):583-594. PMC2702150, F3
Automatic matches of the figure's words to Homo sapiens gene names (unchecked): CD4, MMP9, PLG, LAP, CD36, IL13RA1, TH, OAT, NOS2

Caption: Interleukin-13 (IL-13) promotes collagen production by three distinct but possibly overlapping mechanisms. a | IL-13 is produced by activated CD4+ T helper 2 (TH2) cells and stimulates the production of latent transforming growth factor-β (TGF-β) by macrophages. The activation of latent TGF-β is important for both its physiological and pathological actions on target cells, such as fibroblasts. Following the intracellular processing of prepro-TGF-β to its latent complex, the latent TGF-β is secreted and then anchored to the macrophage membrane through thrombospondin-1 bound to its receptor, CD36. Activation of TGF-β might be mediated by plasmin/serine protease- and/or matrix metalloproteinase 9 (MMP9)-dependent mechanisms. After the latency-associated peptide (LAP) is cleaved, TGF-β is free to bind and activate TGF-β receptors (TGF-βRs) expressed by fibroblasts. In this pathway, the fibrogenic effects of IL-13 are mediated largely by the downstream actions of TGF-β. b | Because fibroblasts express IL-13 receptors (IL-13Rs), IL-13 might also directly activate the collagen-producing machinery in fibroblasts-. c | IL-13 can also promote the alternative activation of macrophages and/or fibroblasts. By upregulating arginase activity in these cells, IL-13 increases l-ornithine, l-proline and polyamine concentrations, which promotes fibroblast proliferation, collagen production and ultimately, fibrosis. Interferon-γ (IFN-γ) produced by TH1 cells seems to antagonize all of these pathways. IFN-γ inhibits alternative macrophage activation, inducing nitric-oxide synthase 2 (NOS2) instead of arginase, and directly decreases collagen synthesis by fibroblasts. NOS2 activity promotes the production of l-hydroxyarginine, l-citrulline and nitric oxide. The intermediate by product l-hydroxyarginine also functions as a potent inhibitor of arginase activity, which can further antagonize the fibrotic pathway. OAT, ornithine amino transferase; ODC, ornithine decarboxylase.
